Category: Thymus
Organism: Homo sapiens
Source: UniProt tissue, tissue

Members (1018):
1. 2, A2ML1, A3GALT2, AAGAB, AATF, ABCA7, ABCB10, ABHD14B, ABI2, ACP4, ACP6, ACTR3C, ADAM10, ADAM17, ADAMDEC1, ADAMTS2, ADCY10, ADCYAP1R1, ADGRB2, ADGRE2, ADIPOR1, ADIPOR2, AFF3, AGPAT1, AGPAT4, AHRR, AIFM3, AIG1, AKAP1, AKNA, ALDH7A1, ALKBH3, ALPG, AMN, ANAPC11, ANLN, ANO5, ANP32B, ANP32E, ANTXR2, APBB1IP, APC, APCDD1, APLNR, APOBEC3B, APOBEC3C, APOBR, APOL2, APOL3, APOL6
2. ARAP2, ARHGAP19, ARHGAP4, ARHGAP9, ARHGDIB, ARID1A, ARID4B, ARL6IP1, ARMCX1, ARMCX2, ARRDC3, ASF1B, ASMTL, ATM, ATN1, ATP10B, ATP2A3, ATP2C1, ATRN, ATXN2L, AURKA, AURKB, AVEN, AVIL, AWAT1, B3GNT5, B3GNTL1, B4GAT1, BANF1, BANF2, BATF, BCAR1, BCAS4, BCL2L12, BCL2L2, BCL9, BIN2, BIRC2, BIRC3, BMAL2, BNC1, BNC2, BOC, BRCA2, BRINP1, BTBD10, BTG3, BTNL2, BUB1, C11orf24
3. C1GALT1C1, C1RL, C4A, C4B, C8orf17, CA13, CALML6, CAMK4, CAPS2, CARD11, CARD16, CARD19, CARMIL1, CARMIL2, CASP1, CASP8, CBFA2T2, CBFA2T3, CBR3, CC2D2A, CCDC30, CCDC69, CCDC80, CCER2, CCL13, CCL16, CCL17, CCL19, CCL20, CCL21, CCL22, CCL25, CCL27, CCL8, CCNE2, CCNG2, CCP110, CCR10, CCR4, CCR5, CCR9, CD101, CD163, CD163L1, CD274, CD300LF, CD5L, CD6, CD99L2, CDC123
4. CDC45, CDCA4, CDCA7, CDIPT, CEACAM3, CECR2, CENPU, CEP55, CEP85L, CERK, CGGBP1, CHEK1, CHMP4B, CHP1, CHPT1, CHRNA1, CHST10, CHST11, CHST12, CHST3, CHSY1, CILK1, CKAP2, CKLF, CLEC11A, CLEC2A, CLEC2D, CLEC4A, CLECL1P, CLOCK, CMAHP, CMAS, CMIP, CMKLR1, CNIH1, CNOT1, CNOT2, CNOT3, CNOT6L, CNOT9, CNR2, CNTROB, COASY, COL17A1, COL21A1, COL4A4, COLEC12, COMMD3, CORO1A, CORO7
5. COX6B2, CPNE7, CPTP, CR1L, CREB3L2, CREB3L4, CRISP3, CRLF1, CRTAM, CRTC2, CRY2, CST3, CST9, CTF1, CTH, CTSF, CTSO, CTSV, CXCL10, CXCL11, CXCL16, CXCR4, CYP1B1, CYP2A13, CYP2U1, CYP7B1, CYTH3, CYTIP, DAB2, DAZAP1, DAZAP2, DBF4, DCLK1, DCLRE1C, DDX11, DDX24, DDX39A, DDX42, DEFB103B, DHX32, DIABLO, DLC1, DMTF1, DNAJA1, DNAJB6, DNAJC9, DNALI1, DNMT3L, DNPH1, DOCK1
6. DOCK2, DOK2, DPH1, DPH2, DPH3, DPPA3, DRAM2, DRG1, DRG2, DSE, DSG4, DSTYK, DTL, DVL1P1, DYM, DYNC2LI1, DYNLRB2, DYRK3, EAF1, EAF2, EBAG9, EDARADD, EED, EFNA3, EHF, EHMT2, EIF2AK2, EIF3E, EIF4EBP3, ELAC2, ELAVL1, ELF1, ELF2, ELF4, ELOVL4, EMILIN2, ENGASE, EOLA1, EPB41L4A, EPSTI1, ERBB4, ERMAP, ERV3-1, ERVFRD-1, ERVK-18, ERVK13-1, ERVW-1, ESCO2, ESR2, ETV1
7. EXO1, FAF1, FAM110A, FAM13A, FAM20A, FAM50A, FANCG, FASTKD1, FASTKD2, FASTKD3, FASTKD5, FBLN5, FCMR, FCN1, FCRL3, FERMT1, FERMT3, FGFR1OP2, FHL1, FKBP1B, FKBP2, FLG, FLG2, FLNB, FLT3, FLT4, FLVCR2, FOCAD, FOLR3, FOXE1, FOXM1, FOXN1, FOXO1, FYB1, FZD6, G6PC3, GABARAPL1, GABARAPL2, GABARAPL3, GABBR1, GABRP, GABRR1, GAL3ST4, GALNT12, GALNT14, GALNT15, GALNT6, GALNT8, GALNT9, GAPT
8. GBA2, GBGT1, GCKR, GCNT4, GCSAM, GEM, GIMAP4, GIMAP6, GIMAP7, GIMAP8, GLCCI1, GLIS3, GLRX2, GLRX3, GMDS, GMPR2, GNB1L, GOLGA7, GOLGA8B, GPAT3, GPR132, GPR33, GPR65, GPR83, GPR84, GPR87, GPRC5A, GPRC5B, GPRC5D, GPRC6A, GRHL2, GSK3B, GSTO1, GTDC1, GTPBP2, GZMK, HACD2, HAS1, HASPIN, HAUS7, HCFC2, HCG22, HCST, HECA, HELB, HELZ, HEMGN, HIC1, HIF3A, HIPK3
9. HJURP, HLA-F, HLX, HMBOX1, HNF4G, HNRNPDL, HPS5, HPSE, HR, HSD17B7, HSH2D, HTR1A, HUS1B, IBTK, ICOS, IDO2, IFT57, IFT74, IFT81, IGFL2, IGSF1, IGSF6, IKBIP, IKBKB, IKZF1, IKZF3, IKZF4, IL15, IL17RC, IL18R1, IL18RAP, IL1RAP, IL21R, IL22RA2, IL31, IL31RA, IL34, ING3, INMT, IRAK2, IRF7, ISG20, ISYNA1, ITGB1BP1, ITGB3BP, ITLN1, ITSN1, JAKMIP2, JAML, JMJD6
10. JPT1, KCMF1, KCNE2, KCNG3, KCNIP1, KCNK6, KCNQ1, KCNV2, KHDRBS2, KIF15, KIF1B, KIF2C, KIF4A, KIF7, KISS1R, KLF6, KLK7, KLK8, KLK9, KLRF1, KMT2B, KNL1, KPNA4, KRT24, KRT25, KRT26, KRT28, KRTDAP, KTN1, LAMA2, LAMP2, LAPTM5, LAT, LAX1, LCP2, LDB1, LEF1, LEMD2, LEPROTL1, LGALS1, LHFPL1, LHFPL6, LHX1, LIG3, LIG4, LIMA1, LIN9, LINS1, LMAN2L, LMBR1L
11. LMO1, LOXL3, LPAR1, LPAR2, LPAR3, LPIN2, LPXN, LRP10, LRPPRC, LRRC25, LRRC3, LRRC38, LST1, LTB, LTF, LUC7L3, LY75, LYST, LZTFL1, LZTS1, LZTS2, MADCAM1, MADD, MAFIP, MALT1, MAP1LC3A, MAP3K14, MAP4K1, MARCO, MCRS1, MDFIC, MDM4, MDS2, MED15, MEFV, MEI1, MELK, METTL3, MEX3A, MEX3C, MGAT4A, MGAT5B, MGST3, MICAL1, MKRN2, MLF1, MLLT11, MLX, MLYCD, MMACHC
12. MMP19, MOB1A, MOB1B, MPZL2, MRC2, MRPL28, MRPL41, MRPL43, MRTFA, MTHFD1L, MTMR11, MTSS1, MUC15, MUC21, MUC3A, MUC4, MUL1, MYADM, MYCBP2, MYH14, MYH3, MYO18B, MYO6, MYO9B, MZB1, NBAS, NBEA, NCKIPSD, NCOA6, NDN, NEDD8, NEIL3, NEU3, NFATC1, NFATC2, NFATC3, NFATC4, NFRKB, NHP2, NHS, NINJ2, NIPBL, NIPSNAP3A, NIT2, NKAIN2, NLRC5, NLRP2, NLRP2B, NLRP3, NME1
13. NMUR2, NOC3L, NOD1, NOSTRIN, NOTCH4, NPFFR2, NPL, NRG3, NRROS, NSD1, NSD2, NTF4, NUCKS1, NUDT1, NUDT11, NUFIP1, NUP214, NUPR1, ORMDL3, OSBPL3, OSBPL7, OSCP1, P2RY13, PABPC1L, PACRG, PADI1, PAFAH1B3, PAIP2, PAK1IP1, PAK2, PAPSS1, PARP10, PARP2, PARP3, PARVG, PBOV1, PCBP1, PCDH15, PCNT, PCSK7, PCTP, PDCD1LG2, PDCL3, PDE9A, PDGFC, PDIK1L, PDLIM1, PEG10, PER1, PGLYRP1
14. PGLYRP2, PGLYRP3, PGLYRP4, PHF19, PHF20, PHF7, PI4K2A, PIBF1, PID1, PIH1D1, PIK3C2B, PIK3CD, PIM3, PIMREG, PITPNM2, PLA2G10, PLA2G15, PLA2G2D, PLA2G2F, PLA2G3, PLAAT3, PLAC8, PLCXD3, PLEKHA1, PLEKHA2, PLEKHF1, PLEKHG6, PLEKHM1, PLPP4, PLPP6, PLSCR1, PLSCR3, PLSCR4, PLTP, PLXND1, PMCH, PNISR, PNN, PNO1, POFUT2, POGLUT1, POLM, POMZP3, POU2AF1, POU2AF2, PPIL2, PPP1R12B, PPP6R3, PPRC1, PQBP1
15. PRKACB, PRKAG2, PRR7, PRSS33, PSAT1, PSD4, PSIP1, PSTPIP1, PTCHD3, PTGDR2, PTGER4, PTGES2, PTP4A1, PTP4A2, PTPN7, PTPRU, PUF60, PXDN, PXYLP1, PYCARD, PYHIN1, RAB27A, RAB2B, RACGAP1, RAD51, RAD51AP1, RAD51D, RAD54B, RALGPS1, RANGAP1, RASSF6, RBM14, RBM23, RBPMS, RCSD1, RDH11, REC8, RECQL4, RELL2, REST, RETN, REXO2, RFFL, RFX7, RHNO1, RHOH, RNASE6, RNF11, RNF125, RNF135
16. RNF144B, RNF34, RNF8, RNPC3, RPAIN, RPS6KC1, RRM2B, RSPO1, RTKN, RTKN2, RUNDC3B, RUNX1, RUVBL2, RWDD3, RXFP4, S100A14, S1PR4, SAMHD1, SAP30, SARNP, SASH1, SATB1, SBSN, SCGB1D1, SCGB1D2, SCGB2A1, SCML2, SDCCAG8, SDR16C5, SEC31B, SEMA4D, SEMA7A, SENP1, SEPTIN9, SERINC5, SFMBT1, SFRP2, SGPP2, SH2D1A, SH2D2A, SH3BP5, SH3D19, SH3GLB1, SHARPIN, SIGLEC12, SIGLEC5, SIGLEC9, SIKE1, SIL1, SIPA1
17. SIRPG, SIVA1, SLA2, SLAMF8, SLC10A4, SLC10A6, SLC10A7, SLC13A4, SLC22A15, SLC22A16, SLC23A1, SLC24A4, SLC35D2, SLC38A8, SLC39A14, SLC39A8, SLC3A2, SLC41A1, SLC46A2, SLC4A7, SLC7A3, SLC7A5, SLC7A8, SLCO1B1, SLCO4A1, SLF2, SLURP2, SMAD6, SMC4, SMIM29, SNAI2, SNX9, SOCS3, SORBS2, SORCS2, SOX12, SOX13, SP100, SP110, SP140, SPAG5, SPARCL1, SPATA2, SPATA9, SPDYA, SPEN, SPINK5, SPINK9, SPINT2, SRSF8
18. SRXN1, SSBP3, SSPN, ST8SIA2, ST8SIA4, STK10, STK38L, STK40, SUCO, SULT1B1, SUMO1P1, SUPT20H, SUPT7L, SYBU, SYNCRIP, TAOK3, TARM1, TAS2R14, TBC1D23, TBC1D3C, TBC1D3D, TBC1D3E, TBC1D3F, TBKBP1, TBRG4, TBX6, TCF12, TCIRG1, TDP1, TERF2, TET1, TFAP2D, TFCP2, THADA, THUMPD2, TIMELESS, TIRAP, TLK2, TLR1, TLR10, TM7SF2, TMCO1, TMEM183BP, TMEM184C, TMEM204, TMEM43, TMEM9, TMIGD2, TNFAIP8, TNFRSF10A
19. TNFRSF10B, TNFRSF10D, TNFRSF11A, TNFRSF11B, TNFRSF13B, TNFRSF13C, TNFRSF14, TNFRSF19, TNFRSF21, TNFRSF25, TNFSF12, TNFSF13B, TNIP3, TNKS2, TNS2, TOP2A, TOP2B, TOP3B, TOPORS, TP53AIP1, TP53BP2, TP63, TP73, TPD52, TPR, TRAF5, TRAT1, TRDMT1, TRERF1, TREX1, TREX2, TRIB3, TRIM22, TRIM28, TRIM29, TRIM32, TRIM33, TRIP10, TRPS1, TSKS, TSPAN32, TSPOAP1, TSSK6, TSTD1, TTBK1, TTC7A, TUBB, TWNK, TXNRD2, U2AF1L4
20. UBASH3A, UBD, UBE2I, UBE2K, UBE4B, UGDH, UHRF1, UIMC1, ULBP1, ULK3, UNC13D, UNC80, UPRT, USH2A, USP15, USP25, UTP20, VEGFC, VOPP1, VPS29, VPS35, VPS45, VRK1, VSX1, WAS, WASF1, WDR77, WFIKKN2, WIPF1, WNK3, WRAP73, XG, XPNPEP2, XPO1, XPO7, XPR1, XRN2, XRRA1, ZBP1, ZBTB20, ZBTB34, ZC3HC1, ZDHHC1, ZDHHC3, ZDHHC9, ZFAND5, ZFYVE16, ZFYVE26, ZMIZ1, ZNF131
21. ZNF174, ZNF200, ZNF205, ZNF22, ZNF263, ZNF264, ZNF284, ZNF324, ZNF397, ZNF461, ZNF468, ZNF470, ZNF521, ZNF593, ZNF653, ZNF692, ZNF750, ZNRF1